Text mining of the figure suggests these Homo sapiens genes: LEPR, GHSR, AGRP, POMC, ARC

Caption: Contrasting roles of AGRP and POMC neurons in glucose and lipid homeostasis. AGRP neurons are depolarized by orexigenic hormones such as ghrelin and hyperpolarized by insulin and leptin. AGRP neurons have integral roles in increasing hepatic glucose production, while its inactivation results in a suppression of endogenous glucose production from the liver. Activation of IR and LepR hyperpolarize AGRP neurons, while GHSR activation depolarizes AGRP neurons. Insulin receptor activation in AGRP neurons results in hyperpolarization via K-ATP channels and a decrease in AGRP neuronal activity. This inturn alters hepatic vagal efferents to reduce endogenous glucose production. This mechanism involves regulation of IL6 release from the liver. Briefly, a decrease in AGRP neuronal activity results in an increase in IL6 release from Kupffer cells. Apart from having inflammatory roles, IL6 also mediates hypoglycemic effects. IL6 acts in a paracrine manner on hepatocytes to suppress hepatic gluconeogenic gene expression, resulting in a reduction in endogenous glucose production. Apart from regulating parasympathetic efferent outflow to the liver, AGRP activation also results in reduced sympathetic outflow to adipose depots. This results in metabolic impairments characterized by a shift in substrate utilization for energy production. Mainly, a lesser reliance on lipid as a predominant energy source, and reduced thermogenesis in BAT. ROCK1 is an important mediator of leptin’s effects in AGRP neurons. Loss of ROCK1 in AGRP has been shown to attenuate leptin’s effect and result in leptin resistance. In contrast to AGRP neurons, IR and LepR have been predominantly shown to depolarize POMC neurons. However, due to POMC neuronal heterogeneity, activation of POMC-specific insulin signaling pathway has been shown to both reduce and increase hepatic glucose production. Incretins such as GLP1 have been shown to act on ARC neurons, predominantly via the GLP1R in POMC neurons. GLP1R activation stimulates POMC neurons resulting in an improved metabolic phenotype. POMC activation results in augmented sympathetic activity to adipose depots, leading to increased thermogenesis and reduced adiposity. Thereby POMC neuronal activation can improve metabolic parameters via the brain–adipose tissue axis. AGRP: Agouti-related protein; POMC: Pro-opiomelanocortin; ARC: Arcuate nucleus; ME: median eminence; PVH: Paraventricular nucleus; IR: Insulin receptor; LepR: Leptin receptor; GHSR: Growth Hormone Secretagogue Receptor; PI3K: phosphoinositide 3-kinase; ROCK: Rho-associated kinase; AMPK: AMP-activated protein kinase; GLP1R: Glucagon-like peptide-1 receptor; cAMP: Cyclic adenosine monophosphate; HGP: Hepatic glucose production; IL6: Interleukin 6; STAT3: Signal transducer and activator of transcription 3. Green dotted lines/arrows represent activation. Red dotted lines/arrows represent inhibition. Black dotted lines represent parasympathetic innervation. Black solid lines represent sympathetic stimulation
Paper: Neurochemical Basis of Inter-Organ Crosstalk in Health and Obesity: Focus on the Hypothalamus and the Brainstem. Dhanush Haspula, et al. Cells. 2023 Jul;12(13). PMC10341274, F2
Pathway figure: Contrasting roles of AGRP and POMC neurons in glucose and lipid homeostasis
